MNXR178289: RXN-9107.c

Reaction: 1,6,7,8-tetrahydroxy-2-methylanthraquinone (MNXM32384) = 1,6,7-trihydroxy-2-methylanthraquinone (MNXM32385)
Not balanced or not checked.

The same reaction in each source database:
- ModelSEED rxn28425 (RXN-9107.c): 1,6,7-trihydroxy-2-methylanthraquinone = 1,6,7,8-tetrahydroxy-2-methylanthraquinone
